Cyclic AMP
Bos taurus, Comparative Toxicogenomics Database, MeSH D000242

Cyclic AMP results in increased activity of protein:
- CFTR (PMID 15371258)

Interactions in context:
- Cyclic AMP inhibits the reaction [FGF2 results in increased activity of AKT1] (PMID 16963022)
- 8-Bromo Cyclic Adenosine Monophosphate inhibits the reaction [[arsenite results in decreased abundance of Cyclic AMP] which results in decreased activity of PRKACA protein] (PMID 18309289)
- [arsenite results in decreased abundance of Cyclic AMP] which results in decreased activity of PRKACA protein (PMID 18309289)
- Aluminum Chloride inhibits the reaction [PTH protein affects the abundance of Cyclic AMP] (PMID 2153849)
- PTH protein affects the abundance of Cyclic AMP (PMID 2153849)
